Relations of Homo sapiens LINC02243 in Comparative Toxicogenomics Database, through Pathway Commons

LINC02243 is affected by gold molecular entity [PMID 34973136]; silicon dioxide [PMID 34973136].